Relations between molecules in a Homo sapiens pathway from HumanCyc.
Pathway Commons derived these pairs by rule from the database's reactions. Any PMIDs belong to those reactions, and may not test the pair.

- potassium(1+) affects ACSM1 [PMID 10434065].
- ACADSB catalyses a step that precedes the step catalysed by ECHS1 [PMID 1047780, 1730577, 1912723, 1988037, 2112956, 2565344 and 21 more].
- ACAT1 catalyses a step that precedes the step catalysed by ACAT2 [PMID 5725512, 15733928, 17371050]; ACSM1 [PMID 676035, 3297476, 10434065, 11470804, 12616642, 17371050 and 2 more].
- ACAT2 catalyses a step that precedes the step catalysed by ACAT1 [PMID 5725512, 15733928, 17371050]; ACSM1 [PMID 10434065, 11470804, 15733928].
- ACSM1 catalyses a step that precedes the step catalysed by ACADSB [PMID 2112956, 2565344, 3297476, 10434065, 11470804].
- valproyl-CoA(4-) is consumed under control of ACADSB [PMID 2112956].
- (2E)-2-propylpent-2-enoyl-CoA(4-) is consumed under control of ECHS1 [PMID 1988037].
- coenzyme A(4-) is consumed under control of ACAT1 [PMID 676035, 3709573, 5725512, 8584017, 17371050]; ACAT2 [PMID 8584017, 15733928]; ACSM1 [PMID 3297476, 10434065, 11470804, 12616642].
- valproate is consumed under control of ACSM1 [PMID 10434065].
- valproyl-CoA(4-) is used to produce (2E)-2-propylpent-2-enoyl-CoA(4-).
- coenzyme A(4-) is used to produce pentanoyl-CoA(4-), valproyl-CoA(4-); adenosine 5'-monophosphate(2-) [PMID 3705620, 5862532, 7061490, 7061494, 10198260, 10434065 and 28 more]; acetyl-CoA(4-) [PMID 238571, 676035, 1121274, 1127438, 1358203, 1371749 and 117 more]; propionyl-CoA(4-) [PMID 283398, 676035, 1121274, 1527093, 1679347, 1703300 and 33 more].
- pentanoyl-CoA(4-) is used to produce (2E)-pentenoyl-CoA(4-).
- valproate is used to produce adenosine 5'-monophosphate(2-), valproyl-CoA(4-).
- (2E)-pentenoyl-CoA(4-) is used to produce (S)-3-hydroxypentanoyl-CoA(4-).
- ACADSB controls production of (2E)-2-propylpent-2-enoyl-CoA(4-) [PMID 2112956].
- ACAT1 controls production of acetyl-CoA(4-) [PMID 676035, 3709573, 5725512, 17371050]; propionyl-CoA(4-) [PMID 676035, 5725512].
- ACAT2 controls production of acetyl-CoA(4-) [PMID 15733928]; propionyl-CoA(4-).
- ACSM1 controls production of valproyl-CoA(4-) [PMID 10434065]; adenosine 5'-monophosphate(2-) [PMID 10434065, 11470804, 12616642].
- coenzyme A(4-) reacts with valproate.

Genes (5): ACADSB, ACAT1, ACAT2, ACSM1, ECHS1
Small molecules (11): (2E)-2-propylpent-2-enoyl-CoA(4-); (2E)-pentenoyl-CoA(4-); (S)-3-hydroxypentanoyl-CoA(4-); acetyl-CoA(4-); adenosine 5'-monophosphate(2-); coenzyme A(4-); pentanoyl-CoA(4-); potassium(1+); propionyl-CoA(4-); valproate; valproyl-CoA(4-)

Pathway: valproate beta-oxidation